COG7: innate immunity interactions
Curated in InnateDB. Organism: Homo sapiens.

- Complex of 5 interactors (physical association). anti tag coimmunoprecipitation, epithelial cell, embryonic kidney cell line, PMID 21903422